# ADR1, Adr1p (Saccharomyces cerevisiae S288c)

Lipid-related gene in the LIPID MAPS Proteome Database (LMP007153). Gene ID 851802. UniProt P07248.

Synonyms: -
Function: Required for transcriptional activation of glucose- repressible alcohol dehydrogenase (ADH2).
Ptm: Phosphorylation at Ser-230 by cAMP-dependent protein kinase A does not affect DNA binding but appears to prevent transcription of ADH2 during glucose repression. {ECO:0000269 PubMed:1549108, ECO:0000269 PubMed:17287358, ECO:0000269 PubMed:18407956, ECO:0000269 PubMed:19779198}.
Similarity: Contains 2 C2H2-type zinc fingers
Similarity: Contains 2 C2H2-type zinc fingers. {ECO:0000255 PROSITE-ProRule:PRU00042}.
Subcellular Location: Nucleus.
GO function: RNA polymerase II activating transcription factor binding (IPI); RNA polymerase II core promoter proximal region sequence-specific DNA binding (IDA); RNA polymerase II core promoter proximal region sequence-specific DNA binding transcription factor activity (IDA); RNA polymerase II transcription factor binding transcription factor activity involved in positive regulation of transcription (IPI); TFIIB-class transcription factor binding (IDA); TFIID-class transcription factor binding (IDA); metal ion binding (IEA)
GO process: cellular response to oleic acid (IPI); chromatin organization (IDA); negative regulation of chromatin silencing (IDA); peroxisome organization (IMP); positive regulation of ethanol catabolic process by positive regulation of transcription from RNA polymerase II promoter (IMP); positive regulation of fatty acid beta-oxidation by positive regulation of transcription from RNA polymerase II promoter (IMP); positive regulation of peroxisome organization by positive regulation of transcription from RNA polymerase II promoter (IMP); positive regulation of transcription from RNA polymerase II promoter by oleic acid (IMP); positive regulation of transcription from RNA polymerase II promoter in response to ethanol (IMP); regulation of transcription by chromatin organization (IMP); transcription from RNA polymerase II promoter (IDA)
GO component: nucleus (IDA)
Domains: Zinc finger C2H2-type/integrase DNA-binding domain; Zinc finger, C2H2; Zinc finger, C2H2-like